EC 1.3.8.15: 3-(aryl)acrylate reductas (BRENDA)
Synonyms: acdA
BRENDA pathways: phenylalanine metabolism; tryptophan metabolism; tyrosine metabolism
MetaCyc pathways: L-phenylalanine degradation VI (reductive Stickland reaction); L-tryptophan degradation XIII (reductive Stickland reaction); L-tyrosine degradation V (reductive Stickland reaction)

Protein in Clostridium sporogenes: acdA (J7TF92) [Dodd 2017]
Natural substrates and products in Clostridium sporogenes: 3-(1H-indol-3-yl)propanoate + electron-transfer flavoprotein EtfA-EtfB -> 3-(indol-3-yl)acrylate + reduced electron-transfer flavoprotein EtfA-EtfB [Dodd 2017]; 3-phenylpropanoate + electron-transfer flavoprotein EtfA-EtfB -> trans-cinnamate + reduced electron-transfer flavoprotein EtfA-EtfB [Dodd 2017]; phloretate + electron-transfer flavoprotein EtfA-EtfB -> 4-coumarate + reduced electron-transfer flavoprotein EtfA-EtfB [Dodd 2017]
Names used in Clostridium sporogenes: acdA [Dodd 2017]; acyl-CoA dehydrogenase [Dodd 2017]

Protein in Clostridium sporogenes ATCC 15579: acdA (J7TF92) [Dodd 2017]
Natural substrates and products in Clostridium sporogenes ATCC 15579: 3-(1H-indol-3-yl)propanoate + electron-transfer flavoprotein EtfA-EtfB -> 3-(indol-3-yl)acrylate + reduced electron-transfer flavoprotein EtfA-EtfB [Dodd 2017]; 3-phenylpropanoate + electron-transfer flavoprotein EtfA-EtfB -> trans-cinnamate + reduced electron-transfer flavoprotein EtfA-EtfB [Dodd 2017]; phloretate + electron-transfer flavoprotein EtfA-EtfB -> 4-coumarate + reduced electron-transfer flavoprotein EtfA-EtfB [Dodd 2017]

References:
[Dodd 2017] Dodd, D.; Spitzer, M.; Van Treuren, W.; Merrill, B.; Hryckowian, A.; Higginbottom, S.; Le, A.; Cowan, T.; Nolan, G.; Fischbach, M.; Sonnenburg, J. A gut bacterial pathway metabolizes aromatic amino acids into nine circulating metabolites (2017), Nature, 551, 648-652 .